Regulon: Purine regulon
Species: Macrococcus caseolyticus JCSC5402
Database: RegPrecise 3
Biological process: Purine metabolism
Effector: Adenine; Guanine
Regulator family: RF00167
Regulog: Purine - Staphylococcaceae
Regulator type: RNA regulatory element
Size: 4 genes in 1 operons
Method: comparative genomics reconstruction; positions are relative to the first gene's start codon

Regulated operons:
Operon xpt-pbuX-guaB-guaA
  Element: TTAATTACATACAAA... at -170 (score 77.9)
  xpt (MCCL_1944): Xanthine phosphoribosyltransferase (EC 2.4.2.22)
  pbuX (MCCL_1943): Xanthine permease
  guaB (MCCL_1942): Inosine-5'-monophosphate dehydrogenase (EC 1.1.1.205)
  guaA (MCCL_1941): GMP synthase [glutamine-hydrolyzing] (EC 6.3.5.2)
